MK-9 (cpd25794) in ModelSEED biochemistry

formula C56H80O2, charge 0, mass 784.0; SMILES CC(C)=CCC/C(C)=C/CC/C(C)=C/CC/C(C)=C/CC/C(C)=C/CC/C(C)=C/CC/C(C)=C/CC/C(C)=C/CC/C(C)=C/CC1=C(C)C(=O)c2ccccc2C1=O; InChIKey WCRXHNIUHQUASO-UVZVDVBNSA-N

Synonyms: MK9; Menaquinone 9; menaquinone with nine isoprene units; menaquinone-9

MetaCyc CPD-9720; ChEBI 44147

Formed in:
- Acceptor + MKH2-9 <=> MK-9 + Donor-H2 (rxn21444)
- O2 [inside] + 8 H+ [inside] + 2 MKH2-9 [inside] => 2 H2O [inside] + 8 H+ [outside] + 2 MK-9 [inside] (rxn58377)
- Fumarate [inside] + MKH2-9 [outside] => Succinate [inside] + MK-9 [outside] (rxn58398)
- 2 H+ [inside] + Fumarate [inside] + MKH2-9 [inside] => Succinate [inside] + 2 H+ [outside] + MK-9 [inside] (rxn58495)
- O2 [inside] + 4 H+ [inside] + 2 MKH2-9 [inside] => 2 H2O [inside] + 4 H+ [outside] + 2 MK-9 [inside] (rxn58771)
- 3 H+ [inside] + Nitrate [inside] + MKH2-9 [inside] => H2O [inside] + 2 H+ [outside] + Nitrite [inside] + MK-9 [inside] (rxn58853)
Consumed in:
- NADPH + H+ + MK-9 <=> NADP + MKH2-9 (rxn36812, EC 1.6.5.2)
- NADH + H+ + MK-9 <=> NAD + MKH2-9 (rxn36813, EC 1.6.5.2)
- MK-9 + Donor-H2 <=> Acceptor + MK-9(H2 (rxn44886, EC 1.3.99.38)
- 2 H+ + MK-9 + Donor-H2 <=> MK-9(H2 + Sulfur-Acceptors (rxn53223)
- NADH [inside] + H+ [inside] + MK-9 [outside] <=> NAD [inside] + MKH2-9 [outside] (rxn58364)
- H2O [inside] + CO [inside] + MK-9 [outside] <=> CO2 [inside] + H+ [inside] + MKH2-9 [outside] (rxn58554)
- NADH [inside] + 5 H+ [inside] + MK-9 [inside] <=> NAD [inside] + 4 H+ [outside] + MKH2-9 [inside] (rxn58675)
- L-Malate [inside] + MK-9 [outside] <=> Oxaloacetate [inside] + MKH2-9 [outside] (rxn58829)
- L-Lactate [inside] + MK-9 [outside] <=> Pyruvate [inside] + MKH2-9 [outside] (rxn58861)
- Glycerol-3-phosphate [inside] + MK-9 [outside] <=> Glycerone-phosphate [inside] + MKH2-9 [outside] (rxn58870)
- 2 H+ [outside] + 2 e- [inside] + MK-9 [inside] <=> MKH2-9 [inside] (rxn59170)
- 2 H+ [inside] + 2 e- [outside] + MK-9 [outside] <=> MKH2-9 [outside] (rxn59239)